Pathway figure: An Overview on the Therapeutic Function of Foods Enriched with Plant Sterols in Diabetes Management
Paper: An Overview on the Therapeutic Function of Foods Enriched with Plant Sterols in Diabetes Management. Selvaraj Jayaraman, et al. Antioxidants (Basel). 2021 Dec;10(12):1903. PMC8750040, F3

Caption: Schematic representation of biosynthetic pathway activated by the major plant sterols: HMGR-3-hydroxy, 3-methylglutaryl coenzyme A reductase; SMT-sterol 24-C-methyltransferase; BR-brassinosteroids.
